MNXR205777: reaction in the MetaNetX namespace

Reaction: 9,12,15,18,21-Tetracosapentaenoic acid (MNXM1507854) [side 1] = 9,12,15,18,21-Tetracosapentaenoic acid (MNXM1507854) [side 2]
Mass and charge balanced. Transport between compartments.
Compounds:
- 9,12,15,18,21-Tetracosapentaenoic acid (MNXM1507854; hmdb:HMDB0247624), C24H38O2, charge 0, SMILES CCC=CCC=CCC=CCC=CCC=CCCCCCCCC(=O)O

The same reaction in each source database:
- VMH HMR_9752: tetracosapentaenoic acid, n-3 [lysosome] => tetracosapentaenoic acid, n-3 [cytosol]
- VMH TETPENT3t: tetracosapentaenoic acid, n-3 [extracellular] => tetracosapentaenoic acid, n-3 [cytosol]
